Glycerophospholipid metabolism in Streptococcus thermophilus (strain ATCC BAA-491 / LMD-9)

Class: Membrane lipid metabolism

Member: Glycerol-3-phosphate dehydrogenase [NAD(P)+], gene gpsA (STER_1809), UniProt Q03IN5, EC 1.1.1.94
  dihydroxyacetone phosphate + NADH + H(+) => sn-glycerol 3-phosphate + NAD(+) [RHEA:11092]
  dihydroxyacetone phosphate + NADPH + H(+) => sn-glycerol 3-phosphate + NADP(+) [RHEA:11096]
  Location: Cytoplasm
  Evidence for the pathway: by sequence model
